MNXR178275: RXN-8247.c

Reaction: 1-methylpyrrolinium + nicotinate = (S)-nicotine
Not balanced or not checked.
Compounds:
- 1-methylpyrrolinium (MNXM1615; chebi:27435), C5H10N, charge 1, SMILES C[N+]1=CCCC1
- nicotinate (MNXM274; chebi:32544), C6H4NO2, charge -1, SMILES O=C([O-])C1=CN=CC=C1
- (S)-nicotine (MNXM727560; chebi:59806), C10H15N2, charge 1, SMILES C[NH+]1CCC[C@H]1C1=CN=CC=C1

The same reaction in each source database:
- ModelSEED rxn28399 (RXN-8247.c): Niacin + 1-Methylpyrrolinium = Nicotine
